Myo-inositol transporter 1 (ITR1, YDR497C, UniProt P30605)

Organism: Saccharomyces cerevisiae S288C
Location: Membrane; Multi-pass membrane protein
General function: Involved in transmembrane transporter activity
Specific function: Major transporter for myo-inositol

Metabolites
Myoinositol; hydron

Gene Ontology
Component: cell part; membrane; membrane part; intrinsic to membrane; integral to membrane
Function: substrate-specific transmembrane transporter activity; transporter activity; transmembrane transporter activity
Process: establishment of localization; transport; transmembrane transport

References
PMID 2040626, PMID 9169867, PMID 12872131, PMID 14557538, PMID 15665377, PMID 16847258